# Intellectual disability
Organism: Homo sapiens
Source: UniProt keyword, keyword

Members (773):
1. ABCA2, ABCC9, ABI2, ACBD6, ACSL4, ACTB, ACTG1, ACTL6A, ACTL6B, ADARB1, ADAT3, ADCY5, ADGRL1, ADH5, ADNP, AFF2, AFF3, AFG2A, AFG2B, AGO1, AGO2, AHDC1, AHSG, AIFM1, ALDH18A1, ALDH2, ALDH3A2, ALG14, ALKBH8, AMMECR1, ANAPC7, ANK3, ANKRD11, ANKRD17, AP1G1, AP1S1, AP1S2, AP2M1, APC2, ARFGEF1, ARHGEF2, ARID1A, ARID1B, ARID2, ARL6, ARPC4, ARX, ASCC3, ASH1L, ASNS
2. ASPM, ASXL2, ATIC, ATN1, ATP1A1, ATP1A2, ATP1A3, ATP2B1, ATP6AP2, ATP6V0A1, ATP8A2, ATP9A, ATR, ATRX, AUTS2, BAP1, BBS1, BBS10, BBS12, BBS2, BBS4, BBS5, BBS7, BBS9, BCAP31, BCAS3, BCKDK, BCL11A, BCL11B, BCORL1, BICRA, BORCS8, BPTF, BRAF, BRD4, BRF1, BRPF1, BRWD3, BUB1, C12orf57, C2CD3, CA8, CACNA1B, CACNA1C, CACNA1I, CACNA2D1, CACNG2, CAMK2A, CAMK2B, CAMK2G
3. CAMSAP1, CAMTA1, CAPRIN1, CASK, CASP2, CC2D1A, CCBE1, CCDC22, CCDC88A, CCNK, CCT3, CDC40, CDC42, CDC42BPB, CDH11, CDH15, CDH2, CDK13, CDK5RAP2, CDK8, CDKL5, CELF2, CEP104, CEP135, CEP152, CEP290, CEP295, CEP63, CERT1, CHAMP1, CHD1, CHD3, CHD4, CHD5, CHKA, CIC, CKAP2L, CLCN3, CLCN4, CLN8, CLPB, CLTC, CNKSR2, CNNM2, CNOT1, CNOT2, CNOT3, CNTNAP2, COG6, COPB1
4. CPAP, CPE, CPSF3, CRADD, CRBN, CREBBP, CRELD1, CSNK2A1, CSNK2B, CSTF2, CTBP1, CTCF, CTNNB1, CUL3, CUL4B, CUX1, CWC27, DAGLA, DCAF17, DCC, DCHS1, DCPS, DDB1, DDX3X, DDX6, DEAF1, DEPDC5, DHDDS, DHPS, DHX30, DHX37, DHX9, DLG3, DLG4, DLL1, DNA2, DNMT3A, DOCK8, DOHH, DPF2, DPH1, DPH2, DPH5, DPP6, DRG1, DTYMK, DYNC1H1, DYNC1I2, DYRK1A, EBF3
5. EDC3, EEF1A2, EEFSEC, EFTUD2, EHMT1, EIF2S3, EIF3F, EIF4A2, ELOVL4, ELP2, EMC10, EML1, EP300, EPB41L1, ERCC6, ERI1, ESAM, ESCO2, EXOC2, EXOSC5, EXT2, EXTL3, EYA1, FAM50A, FAR1, FARSB, FAT4, FBXL3, FBXO11, FBXO28, FBXO31, FBXW7, FERRY3, FGF13, FGFR1, FGFR2, FITM2, FLVCR1, FMN2, FMR1, FOXG1, FOXP1, FRA10AC1, FRMD4A, FRMD5, FRMPD4, FRYL, FTSJ1, FZR1, GABBR1
6. GABBR2, GAD1, GATAD2B, GDI1, GGT1, GLRA2, GLUL, GMPPA, GNAI1, GNB1, GNB2, GNB5, GOLGA2, GON7, GPC4, GPR88, GPT2, GRIA1, GRIA2, GRIA3, GRIA4, GRIK2, GRIN1, GRIN2B, GRM7, GSX2, GTPBP1, GTPBP2, H1-4, H3-3A, H4C4, HCFC1, HDAC4, HDAC8, HECTD4, HERC1, HERC2, HID1, HIVEP2, HK1, HNMT, HNRNPC, HNRNPH1, HNRNPH2, HNRNPK, HNRNPR, HPD, HPDL, HS2ST1, HS6ST2
7. HSD17B10, HTT, HUWE1, IARS1, IGBP1, IGF1, IL1RAPL1, IMPA1, INPP5E, INPP5K, INTS1, INTS11, INTS8, IQSEC1, IQSEC2, IRF2BPL, IRX5, ITPR1, JARID2, KANSL1, KARS1, KAT5, KAT6A, KAT8, KCNA2, KCNA4, KCNC2, KCNE5, KCNH1, KCNH5, KCNJ10, KCNJ6, KCNK4, KCNK9, KCNN2, KCNQ2, KCNQ5, KDM3B, KDM4B, KDM5A, KDM5B, KDM5C, KDM6A, KDM6B, KICS2, KIDINS220, KIF1A, KIF4A, KIF7, KLHL15
8. KMT2B, KMT2C, KMT2D, KMT2E, KMT5B, KNL1, KPTN, KRAS, L1CAM, LAGE3, LARP7, LAS1L, LGI3, LINGO1, LINS1, LMAN2L, LMBRD2, LMNB1, LMNB2, LNPK, LRRC32, LRRC8C, LSS, MAB21L1, MADD, MAF, MAGEL2, MAN1B1, MAOA, MAP2K1, MAP2K2, MAPK10, MAPK8IP3, MAST1, MAST3, MBD5, MBOAT7, MCM3AP, MCPH1, MECP2, MED12, MED12L, MED13, MED13L, MED23, MED25, MED27, MEF2C, MEIS2, METTL23
9. METTL5, MIA3, MID2, MKKS, MKS1, MN1, MORC2, MSL2, MSL3, MTOR, MTSS2, MYT1L, NAA15, NAA20, NACC1, NAE1, NANS, NAPB, NARS1, NBEA, NCDN, NDST1, NEMF, NEUROG1, NEXMIF, NFIB, NIN, NIPBL, NKAP, NMNAT1, NONO, NOVA2, NR4A2, NRCAM, NRXN1, NSD2, NSDHL, NSF, NSMCE2, NSRP1, NSUN2, NSUN6, NTNG2, NUDT2, NUP107, NUP133, NUS1, OGDHL, OGT, OPHN1
10. OSGEP, OTUD5, OTUD6B, OTUD7A, OXR1, P4HTM, PACS1, PAK1, PAK3, PAX1, PCDH12, PCDH19, PCDHGC4, PCGF2, PDCD6IP, PDE2A, PDZD8, PGAP1, PGAP2, PGAP3, PGM2L1, PHF21A, PHF6, PHF8, PHIP, PI4K2A, PIDD1, PIGA, PIGC, PIGF, PIGG, PIGK, PIGL, PIGO, PIGU, PIGV, PIGW, PIGY, PISD, PLAA, PLEKHG2, PLXNA1, PMPCA, PNKP, PNPLA6, POGZ, POLA1, POLR2A, POU3F3, POU4F1
11. PPFIBP1, PPIL1, PPM1D, PPP1R15B, PPP1R21, PPP2CA, PPP2R1A, PPP2R5D, PPP3CA, PQBP1, PRDM13, PRKAR1B, PRMT7, PRPS1, PRR12, PRSS12, PRUNE1, PSMB1, PSMC1, PSMC3, PSMD12, PTDSS1, PTPA, PTPN23, PTRHD1, PUM1, PURA, PUS3, PUS7, QRICH1, RAB11B, RAB39B, RAB3GAP1, RAB3GAP2, RAB5IF, RAC1, RAC3, RAD21, RALA, RAP1GDS1, RBBP8, RBL2, RBM28, RBMX, RBSN, RERE, RFX7, RIC1, RLIM, RNF125
12. RNF2, ROBO1, RORA, RPL10, RPS6KA3, RRP7A, RSPRY1, RSRC1, RTN4IP1, RUSC2, SARS1, SATB1, SATB2, SCAF4, SCAPER, SCN8A, SCYL1, SEL1L, SEPSECS, SET, SETBP1, SETD1A, SETD1B, SETD2, SETD5, SHMT2, SHQ1, SHROOM4, SIAH1, SIN3A, SLC12A2, SLC1A4, SLC2A1, SLC32A1, SLC35A3, SLC38A3, SLC45A1, SLC4A10, SLC6A17, SLC6A8, SLC9A6, SLC9A7, SLITRK2, SMARCA2, SMARCA4, SMARCB1, SMARCC2, SMARCD1, SMARCE1, SMC1A
13. SMC3, SMG8, SMG9, SMPD4, SMS, SNAP25, SNAPC4, SNF8, SNRPB, SNX14, SOBP, SON, SOX11, SOX3, SOX4, SOX5, SOX6, SPEN, SPOP, SPTAN1, SPTBN1, SRCAP, SRD5A3, SRPK3, SRPX2, SRRM2, SRSF1, ST3GAL3, ST3GAL5, STAG1, STEEP1, STIL, STXBP1, SUOX, SUPT16H, SUZ12, SVBP, SYN1, SYNGAP1, SYP, TAF1, TAF13, TAF2, TAF4, TAF6, TAF8, TANC2, TAOK1, TAT, TBC1D24
14. TBCE, TBL1XR1, TBR1, TCEAL1, TCF20, TCF4, TCP1, TDP2, TECR, TELO2, TET3, TFE3, THAP11, THOC2, THOC6, THUMPD1, TIAM1, TIMM50, TLK2, TMCO1, TMEM147, TMEM222, TMEM240, TMEM67, TMEM94, TMX2, TNIK, TNPO2, TNRC6B, TP53RK, TPR, TPRKB, TRAIP, TRAPPC10, TRAPPC6B, TRAPPC9, TRIM32, TRIO, TRIP12, TRMT1, TRMT10A, TRPM3, TRRAP, TSPAN7, TSPOAP1, TTC21B, TTC5, TTC8, TTI1, TTI2
15. TUBB2B, TUBB3, TUBGCP2, TUBGCP4, TUSC3, U2AF2, UBA5, UBAP2L, UBE2A, UBE3B, UBE3C, UBE4A, UBR7, UBTF, UFSP2, UPF3B, USP27X, USP7, USP9X, VAMP2, VARS1, VLDLR, VPS4A, VPS50, VPS51, VPS53, VWA3B, WARS1, WASF1, WASHC4, WASHC5, WBP4, WDPCP, WDR11, WDR26, WDR4, WDR62, WDR73, WDR81, WDR83OS, WIPI2, WNK3, YIF1B, YRDC, YY1, ZBTB11, ZBTB16, ZBTB18, ZBTB20, ZBTB7A
16. ZC3H14, ZC4H2, ZDHHC15, ZDHHC9, ZEB2, ZFX, ZIC1, ZMIZ1, ZMYM2, ZMYM3, ZMYND11, ZNF142, ZNF148, ZNF292, ZNF335, ZNF407, ZNF526, ZNF668, ZNF699, ZNF711, ZNHIT3, ZSCAN10, ZSWIM6